MNXR181667: aldehyde dehydrogenase [NAD(P)+]

Reaction: NADH + (5Z,8Z,11Z,14Z,17Z)-eicosapentaenoate = Eicosanal + NAD(+) + H2O
Not balanced or not checked.
Compounds:
- NADH (MNXM10; chebi:57945), C21H27N7O14P2, charge -2, SMILES NC(=O)C1=CN([C@@H]2O[C@H](COP(=O)([O-])OP(=O)([O-])OC[C@H]3O[C@@H](N4C=NC5=C4N=CN=C5N)[C@H](O)[C@@H]3O)[C@@H](O)[C@H]2O)C=CC1
- (5Z,8Z,11Z,14Z,17Z)-eicosapentaenoate (MNXM727959; chebi:58562), C20H29O2, charge -1, SMILES CC/C=C\C/C=C\C/C=C\C/C=C\C/C=C\CCCC(=O)[O-]
- Eicosanal (MNXM51868; chebi:196292), C20H40O, charge 0, SMILES CCCCCCCCCCCCCCCCCCCC=O
- NAD(+) (MNXM8; chebi:57540), C21H26N7O14P2, charge -1, SMILES NC(=O)C1=CC=C[N+]([C@@H]2O[C@H](COP(=O)([O-])OP(=O)([O-])OC[C@H]3O[C@@H](N4C=NC5=C4N=CN=C5N)[C@H](O)[C@@H]3O)[C@@H](O)[C@H]2O)=C1
- H2O (WATER; mnx:WATER), H2O, charge 0, SMILES [H]O[H]
EC numbers: 1.2.1.5 (aldehyde dehydrogenase [NAD(P)(+)])

The same reaction in each source database:
- ModelSEED rxn36348 (aldehyde dehydrogenase [NAD(P)+]; ALDEHYDE-DEHYDROGENASE-NADORNOP+-RXN.c.metaexp.5Z8Z11Z14Z17Z-EICOSAPENTAENOATE_CPD-7882_NAD_NADH; ALDH; aldehyde:NAD(P)+ oxidoreductase): H2O + NAD + eicosanal = NADH + 12 H+ + Eicosapentaenoic acid
